PAK1IP1 (Homo sapiens): relations recorded in Comparative Toxicogenomics Database
Gene-to-gene relations here were derived automatically, often by joining two papers through a shared chemical. They need not mean that one gene acts on the other.

PAK1IP1 has its expression controlled by INS [PMID 28628672]; PPARA [PMID 19710929].
PAK1IP1 is affected by 17beta-estradiol [PMID 31614463]; 17beta-hydroxy-5alpha-androstan-3-one [PMID 29581250]; 2,3,7,8-tetrachlorodibenzodioxine [PMID 21632981]; 3-isobutyl-1-methyl-7H-xanthine [PMID 28628672]; 4,4'-sulfonyldiphenol [PMID 31945527]; CGP 52608 [PMID 28238834]; FR900359 [PMID 37730182]; Lactic Acid [PMID 30851411]; N(alpha)-methyl-L-tryptophan [PMID 31054353]; Resveratrol [PMID 23557933]; all-trans-retinoic acid [PMID 33167477]; atrazine [PMID 22378314]; bisphenol A [PMID 26982218, 28628672, 29275510, 30903817]; butanal [PMID 26079696]; caffeine [PMID 35688186]; calcitriol [PMID 21592394]; cisplatin [PMID 27392435]; cobalt dichloride [PMID 19320972]; copper(II) sulfate [PMID 19549813]; cyclosporin A [PMID 20106945, 25562108]; cylindrospermopsin [PMID 24921660]; dexamethasone [PMID 28628672]; dicrotophos [PMID 28302478]; doxorubicin [PMID 29803840]; ethyl methanesulfonate [PMID 23649840].
PAK1IP1 is affected by hydrogen peroxide [PMID 20044591]; indometacin [PMID 28628672]; isobutanol [PMID 29432896]; methyl methanesulfonate [PMID 23649840]; perfluorononanoic acid [PMID 32588087]; phenobarbital [PMID 19159669]; pirinixic acid [PMID 19710929]; progesterone [PMID 18037150]; ribonucleotide; sunitinib [PMID 31533062]; testosterone [PMID 21592394]; trichostatin A [PMID 28542535]; urethane [PMID 28818685]; valproic acid [PMID 29154799].
PAK1IP1 is in a complex with RORA.